MNXR199432: reaction in the MetaNetX namespace

Reaction: a [2-Cys peroxiredoxin] with reduced L-cysteine residues (MNXM1089817) + H2O2 (MNXM732620) = a [2-Cys peroxiredoxin] with hydroxylated L-cysteine (MNXM743745) + H2O (WATER)
Mass and charge balanced.
Compounds:
- a [2-Cys peroxiredoxin] with reduced L-cysteine residues (MNXM1089817; metacycM:Reduced-Cys2-Peroxiredoxins), C10H14N4O4S2*4, charge 0, SMILES [*]N[C@@H](CS)C(=O)N[C@@H]([*])C(=O)N[C@@H]([*])C(=O)N[C@@H](CS)C([*])=O
- H2O2 (MNXM732620; chebi:16240), H2O2, charge 0, SMILES [H]OO[H]
- a [2-Cys peroxiredoxin] with hydroxylated L-cysteine (MNXM743745; metacycM:2Cys-Peroxiredoxins-With-HydroxyCys), C10H14N4O5S2*4, charge 0, SMILES [*]N[C@@H](CSO)C(=O)N[C@@H]([*])C(=O)N[C@@H]([*])C(=O)N[C@@H](CS)C([*])=O
- H2O (WATER; mnx:WATER), H2O, charge 0, SMILES [H]O[H]

The same reaction in each source database:
- MetaCyc RXN-22619: a [2-Cys peroxiredoxin] with reduced L-cysteine residues + hydrogen peroxide => a [2-Cys peroxiredoxin] with hydroxylated L-cysteine + H2O
